protein-cysteine N-palmitoyltransferase HHAT-like protein
KEGG ortholog K24679
Symbol: HHATL

[Pathways]
- Hedgehog signaling pathway (map04340)

[Genes in model organisms]
- Homo sapiens (human): HHATL
- Mus musculus (house mouse): Hhatl
- Rattus norvegicus (rat): Hhatl
- Danio rerio (zebrafish): hhatla, hhatlb

[Cross-references]
- TC: 2.A.50.1.2

[References]
- Soejima H et al. Isolation of novel heart-specific genes using the BodyMap database. Genomics 74:115-20 (2001) doi:10.1006/geno.2001.6527
